Possible Homo sapiens genes, matched automatically to the figure's text: PDK1, LDHA, GLO1, HDAC3, SIRT2

Caption: The structure and formation mechanism of KL-la, KD-la and Kce. The formation of these chemical structural isomers of KL-la, KD-la and Kce are produced through two pathways: glycolysis and the glyoxalase cycle. During glycolysis, a series of enzymatic reactions transpire within the cytoplasmic compartment of the cell. Glucose undergoes a step-by-step degradation through a series of intermediate reactions, culminating in the production of lactate (Vander Heiden et al., 2009). The lactate exists in two stereoisomeric forms: L-lactate [with (S) configuration] and D-lactate [with (R) configuration]. KL-la is induced by glycolysis-derived L-lactate, which involves the transfer of an L-lactyl group from an L-lactyl-CoA to a lysine residue on a target protein, which is regulated by the writer p300 and eraser HDAC3 (Zhang et al., 2019; Zhang et al., 2024). KD-la is formed by an uncatalyzed reaction involving LGSH generation through the glyoxalase cycle pathway, as detailed by Gaffney and colleagues (Gaffney et al., 2020). Kce, another lysine lactylation isomer, is one of the MGO adducts (Khadha et al., 2020; Kulkarni and Brookes, 2020). Designed and created by Wenjuan Zhao and Jiayi Xin
Paper: Recent advances of lysine lactylation in prokaryotes and eukaryotes. Wenjuan Zhao, et al. Front Mol Biosci. 2024;11(NA). PMC11754067, F1
Pathway figure: Structure and formation mechanism of KL-la, KD-la and Kce
